Organism: Homo sapiens
Source: HGNC, mainclass

Members (4):
RASGRP1, RASGRP2, RASGRP3, RASGRP4

Category: RAS guanyl releasing proteins